Reaction: 11-Oxocucurbitadienol + [Reduced NADPH---hemoprotein reductase] + Oxygen <=> 11-Carbonyl-20beta-hydroxycucurbitadienol + [Oxidized NADPH---hemoprotein reductase] + H2O
KEGG reaction R12831

[Equation]
11-Oxocucurbitadienol + [Reduced NADPH---hemoprotein reductase] + Oxygen <=> 11-Carbonyl-20beta-hydroxycucurbitadienol + [Oxidized NADPH---hemoprotein reductase] + H2O

[Compounds]
H2O (C00001, H2O)
Oxygen (C00007, O2)
[Reduced NADPH---hemoprotein reductase] (C03024)
[Oxidized NADPH---hemoprotein reductase] (C03161)
11-Oxocucurbitadienol (C21841, C30H48O2)
11-Carbonyl-20beta-hydroxycucurbitadienol (C22436, C30H48O3)

[Substrate-product pairs]
11-Oxocucurbitadienol / 11-Carbonyl-20beta-hydroxycucurbitadienol (RC00521)

[Pathways]
Biosynthesis of various alkaloids (map00996)
Biosynthesis of secondary metabolites (map01110)

[Enzymes]
(EC 1.14.14.-)

[Orthologs]
cucurbitadienol 11-hydroxylase / 11-oxocucurbitadienol 20-hydroxylase (CYP87D18_20, K25060)

[Comment]
C20-hydroxylase
